RHEA:41944: [amino-group carrier protein]-L-2-aminoadipate 6-kinase

Enzyme classification: EC 2.7.2.17, [amino-group carrier protein]-L-2-aminoadipate 6-kinase
Equation: [amino-group carrier protein]-C-terminal-N-(1,4-dicarboxybutan-1-yl)-L-glutamine + ATP = [amino-group carrier protein]-C-terminal-N-(1-carboxy-5-phosphooxy-5-oxopentan-1-yl)-L-glutamine + ADP
Left side:
- [amino-group carrier protein]-C-terminal-N-(1,4-dicarboxybutan-1-yl)-L-glutamine: GENERIC:9694; reactive part C-terminal-gamma-L-glutamyl-L-2-aminoadipate group (CHEBI:78503)
- ATP [ATP(4−)]: CHEBI:30616; formula C10H12N5O13P3, charge -4; SMILES Nc1ncnc2c1ncn2[C@@H]1O[C@H](COP(=O)([O-])OP(=O)([O-])OP(=O)([O-])[O-])[C@@H](O)[C@H]1O
Right side:
- [amino-group carrier protein]-C-terminal-N-(1-carboxy-5-phosphooxy-5-oxopentan-1-yl)-L-glutamine: GENERIC:9712; reactive part C-terminal-gamma-L-glutamyl-L-2-aminoadipate 6-phosphate group (CHEBI:78499)
- ADP [ADP(3−)]: CHEBI:456216; formula C10H12N5O10P2, charge -3; SMILES Nc1ncnc2c1ncn2[C@@H]1O[C@H](COP(=O)([O-])OP(=O)([O-])[O-])[C@@H](O)[C@H]1O
Reaction SMILES (left to right): *N[C@@H](CCC(=O)N[C@@H](CCCC(=O)[O-])C(=O)[O-])C(=O)[O-].NC1=NC=NC2=C1N=CN2[C@@H]1O[C@H](COP(=O)([O-])OP(=O)([O-])OP(=O)([O-])[O-])[C@@H](O)[C@H]1O>>*N[C@@H](CCC(=O)N[C@@H](CCCC(=O)OP(=O)([O-])[O-])C(=O)[O-])C(=O)[O-].NC1=NC=NC2=C1N=CN2[C@@H]1O[C@H](COP(=O)([O-])OP(=O)([O-])[O-])[C@@H](O)[C@H]1O
Status: approved, chemically balanced.
Gene Ontology function: GO:0043744 N2-acetyl-L-aminoadipate kinase activity
Cross-references: MetaCyc RXN-5182; KEGG R09776

Enzymes curated in Swiss-Prot (25 proteins, 25 organisms):
- Sulfolobus acidocaldarius (strain ATCC 33909 / DSM 639 / JCM 8929 / NBRC 15157 / NCIMB 11770): lysZ, [LysW]-aminoadipate/[LysW]-glutamate kinase (Q4JAQ2; experimental; PMID:23434852)
- Thermus thermophilus (strain ATCC BAA-163 / DSM 7039 / HB27): lysZ, [LysW]-aminoadipate kinase (O50147; experimental; PMID:25392000)
- Aeropyrum pernix (strain ATCC 700893 / DSM 11879 / JCM 9820 / NBRC 100138 / K1): lysZ, Putative [LysW]-aminoadipate/[LysW]-glutamate kinase (Q9YBY9; by sequence model)
- Caldivirga maquilingensis (strain ATCC 700844 / DSM 13496 / JCM 10307 / IC-167): lysZ, Putative [LysW]-aminoadipate/[LysW]-glutamate kinase (A8M8Q8; by sequence model)
- Cenarchaeum symbiosum (strain A): lysZ, Putative [LysW]-aminoadipate/[LysW]-glutamate kinase (A0RWW1; by sequence model)
- Deinococcus radiodurans (strain ATCC 13939 / DSM 20539 / JCM 16871 / CCUG 27074 / LMG 4051 / NBRC 15346 / NCIMB 9279 / VKM B-1422 / R1): lysZ, [LysW]-aminoadipate kinase (Q9RUG6; by sequence model)
- Ignicoccus hospitalis (strain KIN4/I / DSM 18386 / JCM 14125): lysZ, Putative [LysW]-aminoadipate/[LysW]-glutamate kinase (A8AA51; by sequence model)
- Metallosphaera sedula (strain ATCC 51363 / DSM 5348 / JCM 9185 / NBRC 15509 / TH2): lysZ, [LysW]-aminoadipate/[LysW]-glutamate kinase (A4YD40; by sequence model)
- Nitrosopumilus maritimus (strain SCM1): lysZ, Putative [LysW]-aminoadipate/[LysW]-glutamate kinase (A9A1K7; by sequence model)
- Pyrobaculum aerophilum (strain ATCC 51768 / DSM 7523 / JCM 9630 / CIP 104966 / NBRC 100827 / IM2): lysZ, Putative [LysW]-aminoadipate/[LysW]-glutamate kinase (Q8ZU99; by sequence model)
- Pyrobaculum arsenaticum (strain DSM 13514 / JCM 11321 / PZ6): lysZ, Putative [LysW]-aminoadipate/[LysW]-glutamate kinase (A4WJI0; by sequence model)
- Pyrobaculum calidifontis (strain DSM 21063 / JCM 11548 / VA1): lysZ, Putative [LysW]-aminoadipate/[LysW]-glutamate kinase (A3MT40; by sequence model)
- Pyrobaculum islandicum (strain DSM 4184 / JCM 9189 / GEO3): lysZ, Putative [LysW]-aminoadipate/[LysW]-glutamate kinase (A1RR74; by sequence model)
- Pyrobaculum neutrophilum (strain DSM 2338 / JCM 9278 / NBRC 100436 / V24Sta) (Thermoproteus neutrophilus): lysZ, Putative [LysW]-aminoadipate/[LysW]-glutamate kinase (B1YB53; by sequence model)
- Pyrococcus abyssi (strain GE5 / Orsay): lysZ, Putative [LysW]-aminoadipate/[LysW]-glutamate kinase (Q9V1I5; by sequence model)
- Pyrococcus furiosus (strain ATCC 43587 / DSM 3638 / JCM 8422 / Vc1): lysZ, Putative [LysW]-aminoadipate/[LysW]-glutamate kinase (Q8U0B5; by sequence model)
- Pyrococcus horikoshii (strain ATCC 700860 / DSM 12428 / JCM 9974 / NBRC 100139 / OT-3): lysZ, Putative [LysW]-aminoadipate/[LysW]-glutamate kinase (O59398; by sequence model)
- Saccharolobus islandicus (strain L.S.2.15 / Lassen #1) (Sulfolobus islandicus): lysZ, [LysW]-aminoadipate/[LysW]-glutamate kinase (C3MJ49; by sequence model)
- Saccharolobus islandicus (strain M.14.25 / Kamchatka #1) (Sulfolobus islandicus): lysZ, [LysW]-aminoadipate/[LysW]-glutamate kinase (C3MYU1; by sequence model)
- Saccharolobus islandicus (strain M.16.27) (Sulfolobus islandicus): lysZ, [LysW]-aminoadipate/[LysW]-glutamate kinase (C3MZY8; by sequence model)
- Saccharolobus islandicus (strain M.16.4 / Kamchatka #3) (Sulfolobus islandicus): lysZ, [LysW]-aminoadipate/[LysW]-glutamate kinase (C4KJ29; by sequence model)
- Saccharolobus islandicus (strain Y.G.57.14 / Yellowstone #1) (Sulfolobus islandicus): lysZ, [LysW]-aminoadipate/[LysW]-glutamate kinase (C3N871; by sequence model)
- Saccharolobus islandicus (strain Y.N.15.51 / Yellowstone #2) (Sulfolobus islandicus): lysZ, [LysW]-aminoadipate/[LysW]-glutamate kinase (C3NF41; by sequence model)
- Saccharolobus solfataricus (strain ATCC 35092 / DSM 1617 / JCM 11322 / P2) (Sulfolobus solfataricus): lysZ, [LysW]-aminoadipate/[LysW]-glutamate kinase (Q980X0; by sequence model)
- Sulfurisphaera tokodaii (strain DSM 16993 / JCM 10545 / NBRC 100140 / 7) (Sulfolobus tokodaii): lysZ, [LysW]-aminoadipate/[LysW]-glutamate kinase (Q976J6; by sequence model)

Literature: PMID:10613839, PMID:23434852, PMID:19620981
